Organism: Mus musculus
Source: miRTarBase
Content: experimentally tested microRNA to target interactions; genes are those of the organism named

Weak evidence from HITS-CLIP聽, PMID 24038734 (1):
Srsf1

microRNA: hsa-miR-25-5p
